Organism: Homo sapiens

Complexes listed under this subunit:
1. [this subunit] x2 [PDB; PDB:4d3q]

Subunit: DUSP19